# Grepafloxacin hydrochloride (JAN/USAN)
KEGG drug D02178
Also called: Raxar (TN)

[Properties]
* Formula: C19H22FN3O3. HCl
* Exact mass: 395.1412
* Mol weight: 395.85

[Efficacy]
* Antibacterial, Nucleic acid biosynthesis inhibitor

[Class]
* Antibacterial
* DG01550  Quinolone
* DG01549  Fluoroquinolone

[Classification]
* Anatomical Therapeutic Chemical (ATC) classification > J ANTIINFECTIVES FOR SYSTEMIC USE > J01 ANTIBACTERIALS FOR SYSTEMIC USE > J01M QUINOLONE ANTIBACTERIALS > J01MA Fluoroquinolones > J01MA11 Grepafloxacin
* Drug groups > Antibacterial > DG01550  Quinolone > DG01549  Fluoroquinolone > DG00623  Grepafloxacin
* Antimicrobials > Antibacterials > Nucleic acid synthesis inhibitor > Fluoroquinolone

[Comment]
* ATC code: J01MA11
* Chemical structure group: DG00623

[Cross-references]
* CAS: 161967-81-3
* PubChem: 7849239
* LigandBox: D02178
